Caption: Schematic representation of IRI and RISK pathways linked to NO‐mediated cytoprotection. Pre and postconditioning phosphorylate PI3K‐Akt, and MEK‐1/2‐ERK‐1/2 cascades, which are also associated with phosphorylation of eNOS (RISK pathway) (Liem et al. ). Pharmacological postconditioning with nitrite shares cGMP‐dependent and independent (nitrosation and nitrosylation) pathways with the RISK pathway (Liem et al. ). The major mediators of post‐IRI are ROS production, dysregulated intracellular Ca2+ overload, and mPTP opening. Nitrite inhibits ROS generation by nitrosation of complex I in the mitochondrial respiratory chain. Nitrite inhibits cytosolic Ca2+ overload by nitrosation of L‐type Ca2+ channels (inhibiting Ca2+ release) and SERCA2a (activating Ca2+ uptake) (Sun et al. ). Nitrite also inhibits mPTP opening by phosphorylating serine/threonine residues of mitochondrial proteins by activating cGMP/PKG signaling (Kim et al. ). Then, the IRI in skeletal muscle enters the second stage, where systemic inflammation occurs in the vascular endothelium of vital organs including kidney and lung. Although nitrite remarkably reduces rhabdomyolysis and systemic release of proinflammatory mediators by decreasing cell vulnerability to reperfusion, abnormal interactions of leukocytes with systemic vascular endothelium are inhibited by nitrite‐derived NO/N2O3, preventing lethal complications (hypovolemic shock, ARDS, acute renal failure, and DIC) to secondary systemic inflammation (Murata et al. ). RISK pathway, reperfusion injury salvage kinase pathway; IRI, ischemia/reperfusion injury; PI3K, phosphoinositide 3‐kinase; MEK‐1/2, MAPK (Mitogen‐Activated Protein Kinase)/ERK (Extracellular signal‐Regulated Kinases) kinase‐1/2; ROS, reactive oxygen species; mPTP, mitochondrial permeability transition pore; NO, nitric oxide; eNOS, endothelial NO synthase; ARDS, acute respiratory distress syndrome; DIC, disseminated intravascular coagulation; XO, xanthine oxidase; TNF, tumor necrosis factor; ALDH, aldehyde dehydrogenase; Hb, hemoglobin; Mb, myoglobin; SERCA, sarco/endoplasmic reticulum Ca²⁺‐ATPase.
Paper: Nitrite as a pharmacological intervention for the successful treatment of crush syndrome. Jun Kobayashi, et al. Physiol Rep. 2018 Mar;6(5):e13633. PMC5840435, F2
Pathway figure: Schematic representation of IRI and RISK pathways linked to NO‐mediated cytoprotection
